Rbm45 (MGI:MGI:2387367)
GO-CAM causal activity model. Organism: Mus musculus.

Annotated activities:
- Rbm45 has RNA binding [sequence orthology: PMID 12220514]
- Rbm45 has no recorded biological process [no data found: GO_REF:0000015]
Other statements:
- Rbm45 (located in cytoplasm) [sequence orthology: PMID 12391198]